# ATPase expression protein 2, mitochondrial
KEGG ortholog K17672
Symbol: AEP2

[Functional classification]
  KEGG Orthology (KO) > Brite Hierarchies > Protein families: genetic information processing > Mitochondrial biogenesis
  Mitochondrial biogenesis > Mitochondrial DNA transcription, translation, and replication factors > Mitochondrial transcription and translation factors > Other mitochondrial DNA transcription and translation factors

[Genes in model organisms]
  Saccharomyces cerevisiae (budding yeast): AEP2

[References]
  Ellis TP et al. Suppression of a nuclear aep2 mutation in Saccharomyces cerevisiae by a base substitution in the 5'-untranslated region of the mitochondrial oli1 gene encoding subunit 9 of ATP synthase. Genetics 151:1353-63 (1999)
